MNXR176261: galactitol dehydrogenase

Reaction: galactitol + Acceptor = alpha-L-sorbopyranose + a reduced two electron carrier
Not balanced or not checked.
Compounds:
- galactitol (MNXM1233; chebi:16813), C6H14O6, charge 0, SMILES OC[C@@H](O)[C@H](O)[C@H](O)[C@@H](O)CO
- Acceptor (MNXM8975; keggC:C00028)
- alpha-L-sorbopyranose (MNXM1364097; chebi:10295), C6H12O6, charge 0, SMILES OC[C@@]1(O)OC[C@H](O)[C@@H](O)[C@@H]1O
- a reduced two electron carrier (MNXM36; metacycM:Donor-H2), H4*, charge 0, SMILES [H][*]([H])([H])[H]

The same reaction in each source database:
- ModelSEED rxn22379 (galactitol dehydrogenase; RXN-12081.c): Dulcose + Acceptor = L-Sorbose + Donor-H2
